PISD (phosphatidylserine decarboxylase)
Signalling relations curated in SPIKE. Organism: Homo sapiens.

Interacts with: DAGLB (Y2H) [PMID 16169070]; ATP6V0D1 (IP) [PMID 16713569]; DHX29 (IP) [PMID 16169070]